A model illustrating the role of the endocannabinoid system within the BLA in integrating the effects of glucocorticoids and the norepinephrine and CRF systems on memory consolidation
Endocannabinoid Signaling within the Basolateral Amygdala Integrates Multiple Stress Hormone Effects on Memory Consolidation. Piray Atsak, et al. Neuropsychopharmacology. 2015 May;40(6):1485-1494. PMC4397407, F5

A model illustrating the role of the endocannabinoid system within the BLA in integrating the effects of glucocorticoids and the norepinephrine and CRF systems on memory consolidation. Corticosterone (CORT) is released during emotionally arousing events and binds to a membrane-bound GR, which activates the intracellular cAMP/PKA signaling pathway to induce endocannabinoid (eCB) synthesis. Endocannabinoids are then released into the synapse where they bind to CB1 receptors on GABAergic terminals and thereby inhibit the release of GABA. This suppression of GABA release subsequently disinhibits norepinephrine (NE) release, and increases the excitability of BLA pyramidal neurons, rendering them more sensitive to the effects of norepinephrine and CRF. Together, these effects will result in an increased activation of the cAMP/PKA pathway and phosphorylation of cAMP response element binding (CREB) protein. These stress hormone effects in the BLA are required for enhancing memory consolidation of emotionally arousing experiences.
